# AnsR - Frankineae/Propionibacterineae/Pseudonocardiaceae

Organism: Frankineae/Propionibacterineae/Pseudonocardiaceae
Source: RegPrecise 3
Regulator type: Transcription factor
Genomes: Saccharopolyspora erythraea NRRL 2338 (3 genes); Nakamurella multipartita DSM 44233 (4 genes)
Most common sites: ACCTGTCGGACAGCC, ACCTGTCCGACAGCT, AGCTGTCGGACAGGT

Regulated gene orthologs, most conserved first:
- ansR (L-asparagine operon repressor, GntR family): 2 of 2 genomes (SACE_5169, Namu_1298)
- ansP (L-asparagine permease): 2 of 2 genomes (SACE_5170, Namu_1301)
- ansA (L-asparaginase (EC 3.5.1.1)): 2 of 2 genomes (SACE_5171, Namu_1300)
- aspA (Aspartate ammonia-lyase (EC 4.3.1.1)): 1 of 2 genomes (Namu_1299)

Biological process: Aspartate utilization; Asparagine degradation
Regulator family: GntR/Others
